# D-Allose
KEGG compound C01487

[Properties]
  Formula: C6H12O6
  Exact mass: 180.0634
  Mol weight: 180.16

[Reactions]
  ATP + D-Allose <=> ADP + D-Allose 6-phosphate (R03576, EC 2.7.1.55)

[Pathways]
  Fructose and mannose metabolism (map00051)
  Metabolic pathways (map01100)
  Microbial metabolism in diverse environments (map01120)
  ABC transporters (map02010)

[Classification]
  Compounds with biological roles > Carbohydrates > Monosaccharides > Aldoses

[Cross-references]
  CAS: 2595-97-3
  PubChem: 4657
  ChEBI: 4093
  PDB-CCD: AFD[PDBj] ALL[PDBj]
  J-GLOBAL: J14.386C
